Bacillus subtilis 168: enzymatic reactions outside pathways, EC 6.5

Source: BsubCyc

Reactions:
- a 3'-half-tRNA molecule with a 5'-OH end + a 3'-half-tRNA molecule with a 5'-OH end + ATP => a ligated tRNA + AMP + diphosphate (EC 6.5.1; RXN0-5062)
   enzyme: 2'-5' RNA-ligase family protein, encoded by ytlP (BSU29960)
- (deoxynucleotides)(m) + a deoxyribonucleic acid + NAD+ => (deoxynucleotides)(m) + β-nicotinamide D-ribonucleotide + AMP (EC 6.5.1.2; DNA-LIGASE-NAD+-RXN)
   enzyme: DNA ligase, encoded by ligA (BSU06620)
